Pathway figure: Apico-basal polarity proteins play a critical role in homeostatic control of cell density
Paper: Polarity proteins in oncogenesis. Maria Fomicheva, et al. Curr Opin Cell Biol. ;62:26-30. PMC7035994, Figure 1
Candidate Homo sapiens genes, from OCR of the figure and alias matching: SET, DLG5, LLGL1, LLGL2, MARK3, PALS1, MARK1, MARK2, MARK4, PATJ

Caption: If cell density is too low or too high, epithelial cells return to homeostatic density by proliferation or by cell extrusion and death, respectively (depicted by light blue arrows). If cells fail to respond to density signals, they continue to proliferate and cause hyperplasia (red arrow). Polarity proteins (shown in green) control density-dependent proliferation via different mechanisms, including Hippo signaling pathway and CRL4 ubiquitin E3 ligase complex.
